EC 3.4.19.9: gamma-glutamyl hydrolase (BRENDA) (part 3 of 3)
Reaction: hydrolysis of a gamma-glutamyl bond

Subunits:
- x * 145000 + x * 115000, SDS/urea PAGE; Homo sapiens [Chandler 1986]
- x * 25000; Bacillus phage phiNIT1 [Scorpio 2007]
- x * 28000, SDS-PAGE; Bacillus sp. (in: Bacteria) [Chunhachart 2006]
- x * 37000, SDS-PAGE; Homo sapiens [Rhee 1998]
- dimer (1 * 43000 + 1 * 18000, SDS-PAGE of 2-mercaptoethanol treated enzyme, the 2 disulfide-linked polypeptide chains are independently active); Gallus gallus [Rao 1977b]
- dimer (2 * 35938, recombinant His-tagged enzyme, dynamic light scattering, analytical ultracentrifugation, and sedimentation velocity measurement, nondissociating homodimer, homodimer formation is required for folding into the active conformation, overview); Homo sapiens [Eisele 2006]
- dimer (AtGGH1); Arabidopsis thaliana [Orsomando 2005]
- dimer (AtGGH2); Arabidopsis thaliana [Orsomando 2005]
- dimer (homodimer with a very large monomer-momoner interface); Homo sapiens [Schneider 2006]
- dimer (nondissociating homodimer, homodimer formation is required for folding into the active conformation, overview); Rattus norvegicus [Eisele 2006]
- heterodimer; Solanum lycopersicum [Akhtar 2008]
- heterodimer (the homodimer is catalytically inactive); Solanum lycopersicum [Akhtar 2008]
- heterotetramer (2 * 21000, 2 * 40000, SDS-PAGE); Geobacillus thermodenitrificans [Castellano 2010]
- homodimer (zgammaGH. NH-zgammaGH is a tetramer. It seems that the presence of the N-terminal Nus and His-tag interferes with the quaternary structure of zgammaGH); Danio rerio [Kao 2009]
- homotetramer (4 * 61000 Da, SDS-PAGE); Geobacillus thermodenitrificans [Castellano 2010]
- tetramer (2 * 40000 + 2 * 21000, SDS-PAGE. The unprocessed enzyme forms an already active homotetramer, whereas the mature enzyme is a fully active compact alpha2beta2-heterotetramer); Geobacillus thermodenitrificans [Castellano 2010]

Molecular weight:
- MW of detergent enzyme complexes: 227000 Da; Sus scrofa [Gregory 1987]
- MW of detergent enzyme complexes: above 500000 Da; Homo sapiens [Gregory 1987]
- recombinant NH-zgammaGH and zgammaGH appear on SDS-PAGE in the ranges of their estimated size of 92 and 33 kDa, respectively; Danio rerio [Kao 2009]
- the enzyme shows 2 peaks on gel filtration: MW 50000 Da and 25000 Da; Gallus gallus [Leichter 1977]
- 103000 Da (gel filtration); Geobacillus thermodenitrificans [Castellano 2010]
- 108000 Da (gel filtration); Bos taurus [Silink 1975]
- 110000 Da (enzyme from serum); Homo sapiens [Lavoie 1975]
- 110000 Da (gel filtration); Homo sapiens [Lakshmaiah 1980]
- 115000 Da (x * 145000 + x * 115000, SDS/urea PAGE); Homo sapiens [Chandler 1986]
- 145000 Da (x * 145000 + x * 115000, SDS/urea PAGE); Homo sapiens [Chandler 1986]
- 18000 Da (1 * 43000 + 1 * 18000, SDS-PAGE of 2-mercaptoethanol treated enzyme, the 2 disulfide-linked polypeptide chains are independently active); Gallus gallus [Rao 1977b]
- 21000 Da (SDS-PAGE, shorter subunit after post-translational modification); Geobacillus thermodenitrificans [Castellano 2010]
- 222000 Da (gel filtration); Geobacillus thermodenitrificans [Castellano 2010]
- 25000 Da (x * 25000); Bacillus phage phiNIT1 [Scorpio 2007]
- 28000 Da (x * 28000, SDS-PAGE); Bacillus sp. (in: Bacteria) [Chunhachart 2006]
- 29000 Da; Sus scrofa [Bhandari 1990]
- 32000 Da (gel filtration); Micromonospora melanosporea [Muro 1990]
- 35938 Da (2 * 35938, recombinant His-tagged enzyme, dynamic light scattering, analytical ultracentrifugation, and sedimentation velocity measurement, nondissociating homodimer, homodimer formation is required for folding into the active conformation, overview); Homo sapiens [Eisele 2006]
- 36300 Da (calculated from sequence); Solanum lycopersicum [Akhtar 2008]
- 36400 Da (calculated from sequence); Solanum lycopersicum [Akhtar 2008]
- 36700 Da (calculated from sequence); Solanum lycopersicum [Akhtar 2008]
- 37000 Da (x * 37000, SDS-PAGE); Homo sapiens [Rhee 1998]
- 39000 Da (SDS-PAGE); Solanum lycopersicum [Akhtar 2008]
- 40000 Da (SDS-PAGE); Solanum lycopersicum [Akhtar 2008]
- 40000 Da (SDS-PAGE, shorter subunit after post-translational modification); Geobacillus thermodenitrificans [Castellano 2010]
- 42000 Da (SDS-PAGE); Solanum lycopersicum [Akhtar 2008]
- 43000 Da (1 * 43000 + 1 * 18000, SDS-PAGE of 2-mercaptoethanol treated enzyme, the 2 disulfide-linked polypeptide chains are independently active); Gallus gallus [Rao 1977b]
- 44000 Da (gel filtration); Geobacillus thermodenitrificans [Castellano 2010]
- 45000 Da (soluble intracellular enzyme, gel filtration); Homo sapiens [Reisenauer 1977]
- 55000 Da (gel filtration); Pisum sativum [Lin 1993]
- 57500 Da (gel filtration); Gallus gallus [Rao 1977a]
- 61000 Da (SDS-PAGE, precursor homotetrameric protein of 61000 Da per subunit); Geobacillus thermodenitrificans [Castellano 2010]
- 68000 Da (gel filtration); Myrothecium sp. [Tanaka 1993]
- 700000 Da (gel filtration); Homo sapiens [Chandler 1986]
- 71880 Da (recombinant His-tagged enzyme, dynamic light scattering, analytical ultracentrifugation, and sedimentation velocity measurement); Homo sapiens [Eisele 2006]
- 75000 Da (human, gel filtration); Homo sapiens [Wang 1986]
- 80000 Da; Gallus gallus [Rosenberg 1980]
- 80000 Da (gel filtration); Rattus norvegicus [Elsenhans 1984]
- 83000 Da (enzyme from jejunum); Homo sapiens [Lavoie 1975]
- 91000 Da (membrane-bound enzyme, gel filtration); Homo sapiens [Reisenauer 1977]

pH optimum:
- 10; Micromonospora melanosporea [Muro 1990]
- 3.9 (sodium acetate buffer); Bos taurus [Silink 1975]
- 4-4.5; Sus scrofa [Bhandari 1990]
- 4.1 (2 pH-optima: pH 4.1 and pH 5.2); Gallus gallus [Rao 1977a]
- 4.5; Rattus norvegicus, Homo sapiens [Elsenhans 1984, Lakshmaiah 1980, Wang 1986, Shafizadeh 2007]
- 4.5 (sodium citrate buffer); Bos taurus [Silink 1975]
- 4.5 (soluble intracellular enzyme); Homo sapiens [Reisenauer 1977]
- 4.5-5 (and a second optimum at pH 6.7-7.5, bile); Rattus norvegicus [Horne 1981]
- 4.5-6; Homo sapiens [Galivan 2000]
- 5; Myrothecium sp., Rattus norvegicus [Tanaka 1993, Hartley 1988]
- 5.1 (pteroyltetraglutamate); Homo sapiens [Jaegerstad 1979]
- 5.2 (2 pH-optima: pH 4.1 and pH 5.2); Gallus gallus [Rao 1977a]
- 5.5; Homo sapiens [Chandler 1986]
- 6 (assay at); Rattus norvegicus [Alexander 2008]
- 6 (hydrolysis of pteroyltriglutamate and pteroylpentaglutamate); Pisum sativum [Lin 1993]
- 6-6.5; Homo sapiens [Reisenauer 1981]
- 6.2-7.5 (plasma); Rattus norvegicus [Horne 1981]
- 6.7-7.5 (and a second optimum at pH 4.5-5.0, bile); Rattus norvegicus [Horne 1981]
- 7.4 (assay at); Bacillus phage phiNIT1 [Scorpio 2007]
- 7.5 (brush-border enzyme); Homo sapiens [Reisenauer 1977]
- 7.8; Myrothecium sp., Geobacillus thermodenitrificans [Tanaka 1993, Castellano 2010]
- 7.8 (assay at); Gallus gallus [Chen 2007]
- 8; Bacillus sp. (in: Bacteria) [Chunhachart 2006]
- 8.5; Gallus gallus [Leichter 1977]

pH range:
- 4-7 (about 45% of activity maximum at pH 4 and pH 7); Homo sapiens [Chandler 1986]
- 4.5-6.5 (4.5 is the pH optimum, while pH 6.5 is the in vivo reaction temperature); Rattus norvegicus [Shafizadeh 2007]

Temperature optimum:
- 25 °C (assay at); Rattus norvegicus [Alexander 2008]
- 30 °C; Gallus gallus [Leichter 1977]
- 35 °C; Gallus gallus [Rao 1977a]
- 37 °C; Myrothecium sp., Bacillus sp. (in: Bacteria) [Tanaka 1993, Chunhachart 2006]
- 37 °C (assay at); Bacillus phage phiNIT1, Gallus gallus, Rattus norvegicus [Scorpio 2007, Chen 2007, Shafizadeh 2007]
- 50 °C; Micromonospora melanosporea [Muro 1990]
- 52 °C; Geobacillus thermodenitrificans [Castellano 2010]
- 60 °C; Homo sapiens [Chandler 1986]
- 65 °C; Homo sapiens [Wang 1986]
- 70 °C; Bos taurus [Silink 1975]

Temperature range:
- 30 °C (about 25% of activity maximum at 30°C and 80°C); Homo sapiens [Chandler 1986]

pH stability:
- 4-10 (40°C, 60 min, stable); Micromonospora melanosporea [Muro 1990]
- 6.5 (stable at pH 6.5 and above, 90 min); Homo sapiens [Chandler 1986]
- 7 (maximal stability); Sus scrofa [Bhandari 1990]

Thermal stability:
- 37 °C (unstable at pH 4.5, protective effect of the substrate); Homo sapiens [Wang 1986]
- 40 °C (1 h, pH 8.0, stable); Bacillus sp. (in: Bacteria) [Chunhachart 2006]
- 40 °C (pH 4.0-10.0, 60 min, stable); Micromonospora melanosporea [Muro 1990]
- 40 °C (stable up to, 1 h, pH 5.0); Myrothecium sp. [Tanaka 1993]
- 45 °C (24 h, 83% residual activity); Geobacillus thermodenitrificans [Castellano 2010]
- 45 °C (pH 7.8, GthGT retains 83% of the activity after 24 h incubation); Geobacillus thermodenitrificans [Castellano 2010]
- 50 °C (below, pH 9.0, 15 min, stable); Micromonospora melanosporea [Muro 1990]
- 50 °C (jejunal enzyme stable, serum enzyme inactivated); Homo sapiens [Lavoie 1975]
- 65 °C (little thermal denaturation below); Bos taurus [Silink 1975]
- 65 °C (up to, for at least 90 min); Homo sapiens [Chandler 1986]

Stability:
- 2-mercaptoethanol is required for stabilization; Homo sapiens [Baugh 1970]
- stability against various dialysis procedures; Bos taurus [Silink 1975]
- substrate protects; Homo sapiens [Wang 1986]
- unaffected by dialysis against 1 mM EDTA; Homo sapiens [Wang 1986]
- zinc is essential for stability; Bos taurus [Silink 1975]

Storage:
- -70°C, partially purified enzyme is stable for 3 months; Homo sapiens [Reisenauer 1981]
- 4°C, 5.0 mM 2-mercaptoethanol, 40% loss of activity after 24 h; Bos taurus [Silink 1975]

Crystal structure:
- hanging-drop vapor diffusion method, crystal structure at 1.6-A resolution; Homo sapiens [Li 2002]
- to 1.9 A resolution. A zinc-binding motif, His-Glu-His, is present at the C-terminal end of the beta-sheet. The enzyme has a catalytic center containing a zinc ion and an overall topology resembling mammalian carboxypeptidase A and related enzymes; Bacillus phage phiNIT1 [Fujimoto 2012]
- wild-type and mutants C108A and H218N in complex with substrate methotrexate pentaglutamate and product methotrexate glutamate, to 1.9 to 2.4 A resolution. The side chain of residue Phe20 and the 6-methylpterin ring of methotrexate pentaglutamate invoke pi-pi interactions to promote distinct concerted conformational alterations involving about 90° rotations in the complexes with the C108A and H218N mutant proteins; Danio rerio [Chuankhayan 2013]

Cloning:
- AtGGH1 is expressed in truncated form in Escherichia coli; Arabidopsis thaliana [Orsomando 2005]
- AtGGH2 is expressed in truncated form in Escherichia coli; Arabidopsis thaliana [Orsomando 2005]
- cloned and inserted into a pET43.1a vector via SmaI and EcoRI sites and expressed in Rosetta (DE3) cells as a Nus-His-tag fusion enzyme (NH-zgammaGH); Danio rerio [Kao 2009]
- expressed as a fusion protein containing a C-terminal His-tag in Escherichia coli; Geobacillus thermodenitrificans [Castellano 2010]
- expression in Escherichia coli; Geobacillus thermodenitrificans, Arabidopsis thaliana [Castellano 2010, Ramos-Parra 2013]
- expression of N-terminally His-tagged enzyme in Hi5 insect cells; Rattus norvegicus [Eisele 2006]
- expression the N-terminally His-tagged and non-tagged glycosylated enzyme in Hi5 insect cells; Homo sapiens [Eisele 2006]
- expression with a baculovirus/Sf9 insect cell expression system; Homo sapiens [Rhee 1998]
- gene GGH, DNA and amino acid sequence determination and analysis, genotyping, overview; Homo sapiens [Hayashi 2007]
- gene GGH, DNA and amino acid sequence determination and anaylsis, expression analysis, GGH promoter methylation is not a cause of GGH downregulation in CIMP+ colorectal cancer; Homo sapiens [Kawakami 2008]
- GGH activity is directly related to GGH messenger RNA expression in acute lymphoblastic leukemia cells of patients with a wild-type germline GGH genotype, identification of two CpG islands, CpG1 and CpG2, in the region extending from the GGH promoter through the first exon and into intron 1, methylation of both CpG islands in the GGH promoter is associated with significantly reduced GGH mRNA expression and catalytic activity and with significantly higher accumulation of MTX polyglutamates in the cells, methylation of CpG1 is leukemia-cell specific and has a pronounced effect on GGH expression, whereas methylation of CpG2 is common in leukemia cells and normal leukocytes but does not significantly alter GGH expression, expression analysis, overview; Homo sapiens [Cheng 2006]
- overexpression in MCF7 breast cancer cells and HT1080 fibrosarcoma cells; Homo sapiens [Schneider 2006]
- the gene localizes to chromosome 4 under control of two distinct promoters; Mus musculus [Schneider 2006]
- when coexpressed in Escherichia coli, homodimer is catalytically inactive. LeGGH3 forms heterodimers with LeGGH1 or LeGGH2 that has one-half the activity of the matching homodimer; Solanum lycopersicum [Akhtar 2008]
- when coexpressed in Escherichia coli, LeGGH1 forms heterodimers with an intermediate bond cleavage preference; Solanum lycopersicum [Akhtar 2008]
- when coexpressed in Escherichia coli, LeGGH2 forms heterodimers with an intermediate bond cleavage preference; Solanum lycopersicum [Akhtar 2008]
- wild-type and mutant enymes C19A, C110A, C124A and C290A are expressed in Escherichia coli; Homo sapiens [Chave 1999]

Purification:
- affinity chromatography; Rattus norvegicus, Gallus gallus [Elsenhans 1984, Rosenberg 1980]
- after induction with isopropyl thiogalactoside, the enzyme is purified with a Ni-Sepharose column; Danio rerio [Kao 2009]
- baculovirus-expressed enzyme; Homo sapiens [Rhee 1998]
- H35 hepatoma cells; Rattus norvegicus [Wang 1993]
- native enzyme from culture broth; Bacillus sp. (in: Bacteria) [Chunhachart 2006]
- partial; Homo sapiens, Pisum sativum, Rattus norvegicus, Gallus gallus [Baugh 1970, Lin 1993, Hartley 1988, Leichter 1977, Jaegerstad 1979]
- PGH-II; Micromonospora melanosporea [Muro 1990]
- recombinant AtGGH1; Arabidopsis thaliana [Orsomando 2005]
- recombinant AtGGH2; Arabidopsis thaliana [Orsomando 2005]
- recombinant enzyme expressed in Escherichia coli; Homo sapiens [Chave 2000]
- recombinant His-tagged enzyme from Hi5 cells to homogeneity; Rattus norvegicus [Eisele 2006]
- recombinant N-terminally His-tagged enzyme from Hi5 insect cells, and non-tagged glycosylated enzyme from Hi5 insect cells by anion exchange chromatography; Homo sapiens [Eisele 2006]
- recombinant proteins are purified by Ni2+ affinity chromatography; Solanum lycopersicum [Akhtar 2008]
- recombinant proteins are purified by Ni2+ affinity chromatography; in the case of LeGGH1, an additional cation exchange step is required; Solanum lycopersicum [Akhtar 2008]
- using Ni-NTA chromatography; Geobacillus thermodenitrificans [Castellano 2010]

Application:
- analysis (folate analysis. Isoform GGH2 is able to completely deconjugate folates using 50-100 microg/g of sample for 1 h at 37°C in all matrices tested. It removes the tails of folylpolyglutamates from tomato fruit, black bean and peanut seeds, and alfalfa sprouts extracts); Arabidopsis thaliana [Ramos-Parra 2013]
- analysis (trienzyme extraction is a combined enzymatic digestion by Pronase, alpha-amylase, and conjugase, i.e. gamma-glutamyl hydrolase, to liberate the carbohydrate and protein-bound folates from food matrices prior to total folate analysis by microbiological assay using Lactobacillus casei ssp. rhamnosus, ATCC 7469, determine the contribution of the enzymes to the growth response, the extraction method is used in AOAC Official Method 2004.05 for the folate analysis of cereal foods); Gallus gallus [Chen 2007]
- medicine (gamma-glutamyl hydrolase as biomarkers for pulmonary neuroendocrine tumors by cDNA microarray. Expression of gamma-glutamyl hydrolase correlates with poor prognosis); Homo sapiens [He 2004]
- medicine (genoproteomic mining of urothelial cancer suggests gamma-glutamyl hydrolase and diazepam-binding inhibitor as putative urinary markers of outcome after chemotherapy); Homo sapiens [Pollard 2009]
- medicine (overexpression of gamma-glutamyl hydrolase significantly decreases chemosensitivity of MDA-MB-435 cells to 5-fluorouracil and methotrexate at all folate concentrations as expected. In contrast, in HCT116 cells this predicted effect is observed only at very high folate concentration, and as the folate concentration decreases this effect becomes null or paradoxically increases. Inhibition of gamma-glutamyl hydrolase significantly increases chemosensitivity of both cancer cells to 5-fluorouracil at all folate concentrations. gamma-Glutamyl hydrolase inhibition significantly decreases chemosensitivity of both cancer cells to methotrexate at all folate concentrations. In both modulation systems and cell lines, the magnitude of chemosensitivity effect incrementally increases as folate concentration increases); Homo sapiens [Kim 2013]
- medicine (the relationships between the reduced folate levels in the colorectal cancer tissue after leucovorin administration and the gene-expression levels of folate-metabolizing enzymes and folate transporters is investigated. A multivariate logistic regression analysis reveals that low gamma-glutamyl hydrolase gene expression is a predictive factor for a high reduced folate level after leucovorin administration); Homo sapiens [Sadahiro 2010]

Names used:
- At1g78680; Arabidopsis thaliana [Ramos-Parra 2013]
- AtGGH1; Arabidopsis thaliana [Orsomando 2005]
- AtGGH2; Arabidopsis thaliana [Orsomando 2005]
- conjugase; Homo sapiens, Gallus gallus [Kawakami 2008, Chen 2007]
- folate hydrolase; Rattus norvegicus [Shafizadeh 2007]
- gamma-GH; Rattus norvegicus [Shafizadeh 2007]
- gamma-glutamyl hydrolase; Danio rerio, Solanum lycopersicum, Geobacillus thermodenitrificans, Homo sapiens [Kao 2009, Akhtar 2008, Castellano 2010, Pollard 2009, Organista-Nava 2010]
- gamma-polyglutamic acid hydrolase; Bacillus phage phiNIT1 [Scorpio 2007]
- gammaGH; Danio rerio [Kao 2009]
- GGH; Homo sapiens, Mus musculus, Rattus norvegicus, Solanum lycopersicum [Cheng 2006, Schneider 2006, Akhtar 2008, Sadahiro 2010, Smit 2009]
- GGH2; Arabidopsis thaliana [Ramos-Parra 2013]
- LeGGH1; Solanum lycopersicum [Akhtar 2008]
- LeGGH2 (expressed in fruit all other organs); Solanum lycopersicum [Akhtar 2008]
- LeGGH3 (expressed mainly in flower buds, the homodimer is catalytically inactive); Solanum lycopersicum [Akhtar 2008]
- low gamma-glutamyl hydrolase; Homo sapiens [Sadahiro 2010]
- PghP; Bacillus phage phiNIT1 [Scorpio 2007, Fujimoto 2012]
- zgammaGH; Danio rerio [Kao 2009]

References:
[Rao 1977a] Rao, K.N.; Noronha, J.M. Studies on the enzymatic hydrolysis of polyglutamyl folates by chicken liver folyl poly-gamma-glutamyl carboxypeptidase. I. Intracellular localization, purification and partial characterization of the enzyme (1977), Biochim. Biophys. Acta, 481, 594-607.
[Rao 1977b] Rao, K.N.; Noronha, J.M. Studies on the enzymatic hydrolysis of polyglutamyl folates by chicken liver folyl poly-gamma-glutamyl carboxypeptidase. II. Structural studies (1977), Biochim. Biophys. Acta, 481, 608-616.
[Elsenhans 1984] Elsenhans, B.; Ahmad, O.; Rosenberg, I.H. Isolation and characterization of pteroylpolyglutamate hydrolase from rat intestinal mucosa (1984), J. Biol. Chem., 259, 6364-6368.
[Baugh 1970] Baugh, C.M.; Stevens, J.C.; Krumdieck, C.L. Studies on gamma-glutamyl carboxypeptidase. I. The solid phase synthesis of analogs of polyglutamates of folic acid and their effects on human liver gamma-glutamyl carboxypeptidase (1970), Biochim. Biophys. Acta, 212, 116-125.
[Silink 1975] Silink, M.; Reddel, R.; Bethel, M.; Rowe, P.B. Gamma-glutamyl hydrolase conjugase. Purification and properties of the bovine hepatic enzyme (1975), J. Biol. Chem., 250, 5982-5994.
[Lakshmaiah 1980] Lakshmaiah, N.; Ramasastri, B.V. Plasma folic acid conjugase (1980), Methods Enzymol., 66, 670-678.
[Reisenauer 1977] Reisenauer, A.M. Folate conjugase: two separate activities in human jejunum (1977), Science, 198, 196-197.
[Muro 1990] Muro, T.; Nagamori, Y.; Okada, S.; Tominaga, Y. Some properties and action of poly(glutamic acid) hydrolase II from Micromonospora melanosporea IFO 12515 (1990), Agric. Biol. Chem., 54, 1065-1067.
[Lin 1993] Lin, S.; Rogiers, S.; Cossins, E.A. gamma-Glutamyl hydrolase from pea cotyledons (1993), Phytochemistry, 32, 1109-1117.
[Wang 1993] Wang, Y.; Nimec, Z.; Ryan, T.J.; Dias, J.A.; Galivan, J. The properties of the secreted gamma-glutamyl hydrolases from H35 hepatoma cells (1993), Biochim. Biophys. Acta, 1164, 227-235.
[Tanaka 1993] Tanaka, T.; Hiruta, O.; Futamura, T.; Uotani, K.; Satoh, A.; Taniguchi, M.; Or, S. Purification and characterization of poly(g-glutamic acid) hydrolase from a filamentous fungus, Myrothecium sp. TM-4222 (1993), Biosci. Biotechnol. Biochem., 57, 2148-2153.
[Reisenauer 1981] Reisenauer, A.M.; Halsted, C.H. Human jejunal brush border folate conjugase. Characteristics and inhibition by salicylazosulfapyridine (1981), Biochim. Biophys. Acta, 659, 62-69.
[Horne 1981] Horne, D.W.; Krumdieck, C.L.; Wagner, C. Properties of folic acid gamma-glutamyl hydrolase (conjugase) in rat bile and plasma (1981), J. Nutr., 111, 442-449.
[Hartley 1988] Hartley, D.M.; Snodgrass, S.R.; Bradshaw, P.A. The measurement of gamma-glutamyl hydrolase (conjugase) activity in rat brain (1988), Neurochem. Res., 13, 147-151.
[Chandler 1986] Chandler, C.J.; Wang, T.T.Y.; Halsted, C.H. Pteroylpolyglutamate hydrolase from human jejunal brush borders. Purification and characterization (1986), J. Biol. Chem., 261, 928-933.
[Lavoie 1975] Lavoie, A.; Tripp, E.; Hoffbrand, A.V. Sephadex-gel filtration and heat stability of human jejunal and serum pteroylpolyglutamate hydrolase (folate conjugase). Evidence for two different forms (1975), Biochem. Med., 13, 1-6.
[Wang 1986] Wang, T.T.Y.; Chandler, C.J.; Halsted, C.H. Intracellular pteroylpolyglutamate hydrolase from human jejunal mucosa. Isolation and characterization (1986), J. Biol. Chem., 261, 13551-13555.
[Rosenberg 1980] Rosenberg, I.H.; Saini, P.K. Folylpolyglutamate endopeptidase from chicken intestine: isolation with the aid of affinity chromatography (1980), Methods Enzymol., 66, 667-670.
[Leichter 1977] Leichter, J.; Butterworth, C.E.Jr.; Krumdieck, C.L. Partial purification and some properties of pteroylpolyglutamate hydrolase (conjugase) from chicken pancreas (1977), Proc. Soc. Exp. Biol. Med., 154, 98-101.
[Bhandari 1990] Bhandari, S.D.; Gregory, J.F.3rd.; Renuart, D.R.; Merritt, A.M. Properties of pteroylpolyglutamate hydrolase in pancreatic juice of the pig (1990), J. Nutr., 120, 467-475.
[Gregory 1987] Gregory, J.F.3rd.; Ink, S.L.; Cerda, J.J. Comparison of pteroylpolyglutamate hydrolase (folate conjugase) from porcine and human intestinal brush border membrane (1987), Comp. Biochem. Physiol. B, 88, 1135-1141.
[Jaegerstad 1979] Jaegerstad, M.; Olsson, I. Pteroylpolyglutamate hydrolase of human granulocytes. I. Partial purification and kinetic studies (1979), Scand. J. Clin. Lab. Invest., 39, 343-349.
[Chave 2000] Chave, K.J.; Auger, I.E.; Galivan, J.; Ryan, T.J. Molecular modeling and site-directed mutagenesis define the catalytic motif in human gamma -glutamyl hydrolase (2000), J. Biol. Chem., 275, 40365-40370.
[Galivan 2000] Galivan, J.; Ryan, T.J.; Chave, K.; Rhee, M.; Yao, R.; Yin, D. Glutamyl hydrolase: pharmacological role and enzymatic characterization (2000), Pharmacol. Ther., 85, 207-215.
[Chave 1999] Chave, K.J.; Galivan, J.; Ryan, T.J. Site-directed mutagenesis establishes cysteine-110 as essential for enzyme activity in human gamma-glutamyl hydrolase (1999), Biochem. J., 343, 551-555.
[Rhee 1998] Rhee, M.S.; Lindau-Shepard, B.; Chave, K.J.; Galivan, J.; Ryan, T.J. Characterization of human cellular gamma-glutamyl hydrolase (1998), Mol. Pharmacol., 53, 1040-1046.
[Li 2002] Li, H.; Ryan, T.J.; Chave, K.J.; Van Roey, P. Three-dimensional structure of human gamma -glutamyl hydrolase. A class I glatamine amidotransferase adapted for a complex substrate (2002), J. Biol. Chem., 277, 24522-24529.
[He 2004] He, P.; Varticovski, L.; Bowman, E.D.; Fukuoka, J.; Welsh, J.A.; Miura, K.; Jen, J.; Gabrielson, E.; Brambilla, E.; Travis, W.D.; Harris, C.C. Identification of carboxypeptidase E and gamma-glutamyl hydrolase as biomarkers for pulmonary neuroendocrine tumors by cDNA microarray (2004), Hum. Pathol., 35, 1196-1209.
[Orsomando 2005] Orsomando, G.; de la Garza, R.D.; Green, B.J.; Peng, M.; Rea, P.A.; Ryan, T.J.; Gregory, J.F.; Hanson, A.D. Plant gamma-glutamyl hydrolases and folate polyglutamates: characterization, compartmentation, and co-occurrence in vacuoles (2005), J. Biol. Chem., 280, 28877-28884.
[Cheng 2006] Cheng, Q.; Cheng, C.; Crews, K.R.; Ribeiro, R.C.; Pui, C.H.; Relling, M.V.; Evans, W.E. Epigenetic regulation of human gamma-glutamyl hydrolase activity in acute lymphoblastic leukemia cells (2006), Am. J. Hum. Genet., 79, 264-274.
[Scorpio 2007] Scorpio, A.; Chabot, D.J.; Day, W.A.; Obrien, D.K.; Vietri, N.J.; Itoh, Y.; Mohamadzadeh, M.; Friedlander, A.M. Poly-gamma-glutamate capsule-degrading enzyme treatment enhances phagocytosis and killing of encapsulated Bacillus anthracis (2007), Antimicrob. Agents Chemother., 51, 215-222.
[Alexander 2008] Alexander, J.P.; Ryan, T.J.; Ballou, D.P.; Coward, J.K. Gamma-glutamyl hydrolase: kinetic characterization of isopeptide hydrolysis using fluorogenic substrates (2008), Biochemistry, 47, 1228-1239.
[Eisele 2006] Eisele, L.E.; Chave, K.J.; Lehning, A.C.; Ryan, T.J. Characterization of human gamma-glutamyl hydrolase in solution demonstrates that the enzyme is a non-dissociating homodimer (2006), Biochim. Biophys. Acta, 1764, 1479-1486.
[Hayashi 2007] Hayashi, H.; Fujimaki, C.; Inoue, K.; Suzuki, T.; Itoh, K. Genetic polymorphism of C452T (T127I) in human gamma-glutamyl hydrolase in a Japanese population (2007), Biol. Pharm. Bull., 30, 839-841.
[Chunhachart 2006] Chunhachart, O.; Itoh, T.; Sukchotiratana, M.; Tanimoto, H.; Tahara, Y. Characterization of gamma-glutamyl hydrolase produced by Bacillus sp. isolated from Thai Thua-nao (2006), Biosci. Biotechnol. Biochem., 70, 2779-2782.
[Kawakami 2008] Kawakami, K.; Ooyama, A.; Ruszkiewicz, A.; Jin, M.; Watanabe, G.; Moore, J.; Oka, T.; Iacopetta, B.; Minamoto, T. Low expression of gamma-glutamyl hydrolase mRNA in primary colorectal cancer with the CpG island methylator phenotype (2008), Br. J. Cancer, 98, 1555-1561.
[Schneider 2006] Schneider, E.; Ryan, T.J. Gamma-glutamyl hydrolase and drug resistance (2006), Clin. Chim. Acta, 374, 25-32.
[Chen 2007] Chen, L.; Eitenmiller, R.R. Optimization of the trienzyme extraction for the microbiological assay of folate in vegetables (2007), J. Agric. Food Chem., 55, 3884-3888.
[Shafizadeh 2007] Shafizadeh, T.B.; Halsted, C.H. gamma-Glutamyl hydrolase, not glutamate carboxypeptidase II, hydrolyzes dietary folate in rat small intestine (2007), J. Nutr., 137, 1149-1153.
[Kao 2009] Kao, T.T.; Chang, W.N.; Wu, H.L.; Shi, G.Y.; Fu, T.F. Recombinant zebrafish gamma-glutamyl hydrolase exhibits properties and catalytic activities comparable with those of mammalian enzyme (2009), Drug Metab. Dispos., 37, 302-309.
[Akhtar 2008] Akhtar, T.A.; McQuinn, R.P.; Naponelli, V.; Gregory, J.F.; Giovannoni, J.J.; Hanson, A.D. Tomato gamma-glutamylhydrolases: expression, characterization, and evidence for heterodimer formation (2008), Plant Physiol., 148, 775-785.
[Castellano 2010] Castellano, I.; Merlino, A.; Rossi, M.; La Cara, F. Biochemical and structural properties of gamma-glutamyl transpeptidase from Geobacillus thermodenitrificans: An enzyme specialized in hydrolase activity (2010), Biochimie, 92, 464-474.
[Pollard 2009] Pollard, C.; Nitz, M.; Baras, A.; Williams, P.; Moskaluk, C.; Theodorescu, D. Genoproteomic mining of urothelial cancer suggests {gamma}-glutamyl hydrolase and diazepam-binding inhibitor as putative urinary markers of outcome after chemotherapy (2009), Am. J. Pathol., 175, 1824-1830.
[Sadahiro 2010] Sadahiro, S.; Suzuki, T.; Maeda, Y.; Tanaka, A.; Ogoshi, K.; Kamijo, A.; Murayama, C.; Tsukioka, S.; Sakamoto, E.; Fukui, Y.; Oka, T. Molecular determinants of folate levels after leucovorin administration in colorectal cancer (2010), Cancer Chemother. Pharmacol., 65, 735-742.
[Smit 2009] Smit, E.F.; Burgers, S.A.; Biesma, B.; Smit, H.J.; Eppinga, P.; Dingemans, A.M.; Joerger, M.; Schellens, J.H.; Vincent, A.; van Zandwijk, N.; Groen, H.J. Randomized phase II and pharmacogenetic study of pemetrexed compared with pemetrexed plus carboplatin in pretreated patients with advanced non-small-cell lung cancer (2009), J. Clin. Oncol., 27, 2038-2045.
[Organista-Nava 2010] Organista-Nava, J.; Gomez-Gomez, Y.; Saavedra-Herrera, M.V.; Rivera-Ramirez, A.B.; Teran-Porcayo, M.A.; Alarcon-Romero, L.d.e.l..C.; Illades-Aguiar, B.; Leyva-Vazquez, M.A. Polymorphisms of the gamma-glutamyl hydrolase gene and risk of relapse to acute lymphoblastic leukemia in Mexico (2010), Leuk. Res., 34, 728-732.
[Kim 2013] Kim, S.E.; Cole, P.D.; Cho, R.C.; Ly, A.; Ishiguro, L.; Sohn, K.J.; Croxford, R.; Kamen, B.A.; Kim, Y.I. gamma-Glutamyl hydrolase modulation and folate influence chemosensitivity of cancer cells to 5-fluorouracil and methotrexate (2013), Br. J. Cancer, 109, 2175-2188.
[Ramos-Parra 2013] Ramos-Parra, P.; Urrea-Lopez, R.; Diaz de la Garza, R. Folate analysis in complex food matrices: Use of a recombinant Arabidopsis ?-glutamyl hydrolase for folate deglutamylation (2013), Food Res. Int., 54, 177-185.
[Chuankhayan 2013] Chuankhayan, P.; Kao, T.T.; Lin, C.C.; Guan, H.H.; Nakagawa, A.; Fu, T.F.; Chen, C.J. Structural insights into the hydrolysis and polymorphism of methotrexate polyglutamate by zebrafish gamma-glutamyl hydrolase (2013), J. Med. Chem., 56, 7625-7635.
[Fujimoto 2012] Fujimoto, Z.; Kimura, K. Crystal structure of bacteriophage phiNIT1 zinc peptidase PghP that hydrolyzes gamma-glutamyl linkage of bacterial poly-gamma-glutamate (2012), Proteins Struct. Funct. Bioinform., 80, 722-732.